Urate anion exchanger 1
Class: transporter
Family: Urate transporter
Genes: human SLC22A12; mouse Slc22a12; rat Slc22a12

Ligands:
Approved drug: dotinurad (inhibitor, inhibition, selective; pIC50 6.4; human; PMID 31371478)
Approved drug: lesinurad (inhibitor, inhibition, selective; human; PMID 20719377)
Approved drug: ruzinurad (inhibitor, inhibition; pIC50 7.5; human; PMID 26704267)
Approved drug: sufinpyrazone (inhibitor, inhibition, selective; pIC50 4.0; human; PMID 17325024)
verinurad (inhibitor, inhibition; human)